# nucleoside-diphosphate kinase
KEGG reaction R12853

Equation:
dZDP + ATP <=> dZTP + ADP

Compounds:
* ATP (C00002, C10H16N5O13P3)
* ADP (C00008, C10H15N5O10P2)
* dZDP (C22442, C10H16N6O9P2)
* dZTP (C22443, C10H17N6O12P3)

Substrate-product pairs:
* dZDP / dZTP (RC00002)

Pathways:
* Purine metabolism (map00230)

Enzymes:
* nucleoside-diphosphate kinase (EC 2.7.4.6)

Orthologs:
* nucleoside-diphosphate kinase (ndk, NME, K00940): human NME6, NME7, NME1, NME2, NME3, NME4, NME1-NME2, NME5; budding yeast YNK1; Arabidopsis NDPK1, NDPK3, AT4G23900, NDPK2; E. coli ndk
